(3R)-3-hydroxytetratriacontanoyl-CoA (cpd47019) in ModelSEED biochemistry

formula C55H98N7O18P3S, charge -4, mass 1270.397; SMILES CCCCCCCCCCCCCCCCCCCCCCCCCCCCCCC[C@@H](O)CC(=O)SCCNC(=O)CCNC(=O)[C@H](O)C(C)(C)COP(=O)([O-])OP(=O)([O-])OC[C@H]1O[C@@H](n2cnc3c(N)ncnc32)[C@H](O)[C@@H]1OP(=O)([O-])[O-]; InChIKey VCZBLXDGOANUID-GFTAPZNASA-J

Synonyms: (3R)-3-hydroxygeddoyl-CoA

MetaCyc CPD-22017

Consumed in:
- NADP + (3R)-3-hydroxytetratriacontanoyl-CoA <=> NADPH + H+ + 3-oxotetratriacontanoyl-CoA (rxn59908)
- (3R)-3-hydroxytetratriacontanoyl-CoA <=> H2O + trans-tetratriaconta-2-enoyl-CoA (rxn60680)